Dichlorodiphenyl Dichloroethylene (part 1 of 2)
Homo sapiens, Comparative Toxicogenomics Database, MeSH D003633

Dichlorodiphenyl Dichloroethylene results in decreased expression of mRNA:
- AARD, ABCA10, ABCA12, ABCA3, ABCA4, ABCG1, ABHD4, ABHD5, ABLIM2, ACAP1, ACAP3, ACSS2, ADAMTS1, ADAT3, ADCY5, ADGRL1, ADM, ADM2, ADRB2, AFF1, AFF4, AFTPH, AGFG2, AHI1, AHNAK2, AHR, AIF1L, AJUBA, AK1, AKAP17A, AKAP8L, AKR1B1, AKR1C1, AKR1C2, AKR1C3, AKT1S1, AKTIP, ALDH3A1, ALOX15B, ALOXE3, ALPP, AMIGO2, AMN, AMPD2, ANK1, ANKRD13C, ANKRD13C-DT, ANKRD50, ANKS1B, ANO6, ANTXR2, AOC2, AP1M2, AP5B1, AP5Z1, APOC1, APP, AQP3, ARC, ARF4, ARFGEF3, ARG2, ARHGAP25, ARHGAP28, ARHGAP31, ARHGAP32, ARHGEF37, ARHGEF5, ARID3A, ARIH1, ARL14EPL, ARL4C, ARL4D, BMAL1, ARRB1, ARSA, ARSD, ATF3, ATF4, ATOSB, ATP13A2, ATP1A1, ATP1B1, ATP1B3, ATP6V0A1, SPMIP1, ATXN1, AZGP1, B3GNT3, B3GNT9, B4GALT1-AS1, BAIAP3, BAMBI, BCL6, BCL9L, BDKRB1, BDNF, BEND6, BEND7, BEST2, BFSP1, BICDL1, BIRC3, BMP1, BNIP3L, BNIPL, BORCS6, BRD2, BRPF3, BSDC1, BSN, BTG1, BTG3-AS1, BTN2A1, C10orf88B, C11orf68, HAPSTR1, C1orf116, C1orf216, C1QTNF1, C1QTNF1-AS1, C2CD2L, C2orf68, C7orf25, INTS15, C9orf152, CA5B, CA8, CACFD1, CACNB3, CALB1, CALCOCO1, CAMK2N1, CAMSAP3, CAPN14, CAPN5, CAPN8, CARD6, CARD9, CARS1, CASKIN2, CASTOR2, CAVIN4, CBLB, CBX4, CC2D1A, CCDC149, CCDC190, CCDC28A, CCDC33 (PMID 38568856)
- CCDC92, CCL2, CCNA1, CCNG2, CCSER2, CD14, CD2BP2-DT, CD55, CD7, CD70, CD9, CDC42BPA, CDC42BPG, CDC42EP3, CDC42EP4, CDCP1, CDH1, CDH13, CDH16, CDK14, CDK18, CDK19, CDK2AP2, CDKN1A, CDKN1C, CDR2L, CEACAM1, CEBPB-AS1, CEBPD, CEBPG, CELF5, CELSR3, CEMIP, CEMIP2, CEP170B, CEP19, CES2, CES4A, CFD, CHAC1, CHMP1B, CHMP2A, CHMP4C, CHPF, CHST7, CIC, CIDECP1, CIRSR, CLCF1, CLCN6, CLCN7, CLDN1, CLDN15, CLDN4, CLDN7, CLEC11A, CLEC16A, CLEC7A, CLIC2, CLIC3, CLIC4, CLIP2, CLK1, CLTB, CNNM2, CNNM4, CNST, CNTN3, CNTNAP3, CNTNAP3C, COG5, COL4A4, COXFA4L2, COXFA4L3, CPAMD8, CPE, CPEB2, CRACD, CRACR2B, CRB3, CREBRF, CRLF1, CRTC2, CRYBB3, CSRNP1, CSRNP2, CTF1, CTSD, CXCL16, CXCL8, CXCR4, CXXC5, CYB5D2, CYFIP2, CYLD, CYP11A1, CYP1A1, CYP1B1, CYP24A1, CYP27A1, CYP27C1, CYP2D6, CYP2D7, CYP4F3, CYP4X1, CYSTM1, DAB2IP, DAP, DAPK1, DAPK3, DBNDD1, DDIT3, DDR2, DENND1C, DENND2D, DEPDC1-AS1, DGAT1, DHCR7, DHRS2, DHX32, DHX58, DIO2, DLG2, DLG5, DLG5-AS1, DLL4, DMWD, DNAAF3, DNAH10, DNAH17, DNAH5, DNAJB2, DNAJB4, DNAJB9, DNAJC18, DNAJC28, DNAJC3, DNAL4, DNASE1L2, DNM1P35, DNMBP, DOCK11, DOCK4, DOCK9-DT, DOHH, DSP, DSTNP2, DUSP10, DUSP14, DUSP16 (PMID 38568856)
- DUSP3, DUSP8, DYNC1I1, DYRK1B, DYSF, EDEM2, EGFR, EGR3, EHBP1L1, EHF, EIF1B, EIF2AK3, ELDR, ELF1, ELF3, ELL2, ELMO2, ELMOD3, EME2, ENDOV, ENKUR, EPB41L4A, EPCAM, EPHA2, EPHB3, EPHX1, EPOR, EPPK1, EREG, ERN1, ERO1B, ERRFI1, ESCO1, ESPN, ESR2, ESYT2, ETNK2, ETS1, EVA1A, EVI5L, EVPL, EXOC3L1, EXOSC10-AS1, EXT1, EYS, FADS2, EEIG1, FAM107B, FAM110C, FAM13B, FAM167B, FAM184B, ATOSA, FAM222A, FAM225A, FAM24B, FAM43A, SACK1E, FBLIM1, FBXL16, FBXL19-AS1, FBXO15, FBXO2, FBXO24, FBXO32, FBXO44, FBXO8, FBXW4, FBXW4P1, FES, FGD4, FGF7P6, FGFBP1, FHL1, FLOT1, FLRT3, FLYWCH1, FNDC3B, FNIP1, FOSB, FOSL2, FOXA1, FOXL2, FOXO3, FOXO4, FRMD3, FSIP1, FSTL3, FTH1, FTH1P8, FURIN, FUT3, FYN, FZD7, GAB1, GABARAPL1, GADD45A, GADD45B, GADD45G, GALNS, GALNT9, GAREM1, GAS5, GATA3, GATAD2B, GBE1, GBP2, GCC1, GCNA, GCNT3, GCOM1, GCSAM, GDE1, GFPT1, GFPT2, GHET1, GJB3, GJB4, GJB5, GLCCI1, GLS, GLTPD2, GLUL, GMEB2, GNMT, GNRH1, GOLGA2, GOLGA3, GOLGA5, GOLGA7B, GOLGB1, GORASP2, GPR108, GPR137, GPR153, GPR22, GPRC5C, GPSM1, GPT, GPT2, GRAMD1B, GRAMD2B, GRB7, GRHL3, GRIP1, GRN, GSK3B, GSKIP, GSN, GTF2IP20 (PMID 38568856)
- GTF2IRD1, GTPBP2, H1-2, H19, H2AC6, H2AJ, H2BC11, H2BC12, H2BC18, H2BC21, H2BC4, H2BC5, H2BC6, H2BC8, H3C10, H3C6, H4C8, HAGH, HAPLN3, HBEGF, HBP1, HCFC1R1, HCG18, HDGFL2, HDHD5-AS1, HEATR4, HEG1, HERPUD1, HES6, HES7, HEXIM1, HHAT, HID1, HIF1A, HINFP, HIPK2, HIPK3, HIVEP2, HLA-E, HLA-F, HMGA1P4, HOOK2, HR, HS3ST1, HS3ST2, HSPA13, HSPA5, HSPB8, IBTK, ICA1, ICAM1, IDI1, IER3, IER5, IFI27, IFI6, IFITM10, IFRD1, IFT140, IGF2BP2-AS1, IGFL1P1, IGFL2-AS1, IL11, IL15, IL2RG, IL32, INHA, INKA2, INSIG1, INSIG2, IP6K2, IPO13, IQCN, IQSEC2, IRAK2, IRF2BP1, IRF2BPL, IRF6, IRS2, IRS3P, IRX4, ISG20, ISYNA1, ITGA5, ITGAV, ITGB5, ITGB6, ITGB8, ITM2C, ITPKA, ITPRIP, JAG1, JHY, JMY, JUN, JUND, JUP, KAZALD1, KCMF1, KCNAB1, KCNIP3, KCNK1, KCNK15, KCNK5, KCNQ1OT1, KCTD16, KDM4B, KDM5C, KDM6A, KDM7A, KDM7A-DT, KIAA0319L, NHSL3, KIF13B, KIF1C, KIF3C, KITLG, KLC2, KLC4, KLF17, KLF4, KLF5, KLF6, KLF7, KLF9, KLHDC8B, KLHL21, KLHL24, KLHL28, KLK5, KLLN, KLRC2, KRCC1, KRT14, KRT15, KRT16, KRT17, KRT34, KRT6B, KRT6C, KRT8P46, KYNU, L1CAM, LAMA3, LAMB2, LAMB3, LAMC2, LAMP1, LARP6, LAT2 (PMID 38568856)
- LCAL1, LCN12, LCN2, LEKR1, LEMD2, LENG1, LIMD2, LINC00205, LINC00472, LINC00511, LINC00598, LINC00649, LINC00863, LINC00882, LINC00886, LINC00910, LINC00921, LINC01002, LINC01023, LINC01134, LINC01179, LINC02009, LINC02012, LINC02361, LINC02582, LINC02604, LINC02725, LINC-PINT, LLGL2, LMF1, LOXL2, LPAR1, LRATD2, LRFN3, LRP10, LRRC27, LRRC61, LRRC8A, LRRK2, LSMEM1, LSP1, LSS, LURAP1L, LYSMD3, LZTS3, MADCAM1, MAFB, MAFF, MAFG, MAFK, MAL2, MALAT1, MALT1, MAN2A2, MAP1B, MAP1LC3B, MAP2, MAP2K7, MAP3K10, MAP3K2-DT, MAP3K8, MAP7D1, MAPK8IP1, MAPRE3, MARCHF5, MARCHF9, MAST4, MBD1, MBD6, MBNL2, MBP, MCCC1, MDGA1, ME1, MECOM, MEF2D, MESP1, METTL25B, TMT1A, MEX3B, MFGE8, MGLL, MIA2, MIB2, MICALL1, MID2, MIF4GD, MINDY1, MINDY2, MIR100HG, MIR1915HG, MIR205HG, MIR3936HG, MIS12, MITF, MKLN1-AS, MMP14, MMP15, MMP28, MON2, MR1, MRC2, MRPS24, MRPS6, MSLN, MSMO1, MTHFD2L, MTMR2, MTSS1, MUC1, MVD, MXD1, MXD4, MYH15, MYL5, MYL9, MYLIP, MYO18A, MYPOP, MYZAP, MZF1, MZF1-AS1, N4BP3, NADK2, NALT1, NATD1, NBL1, NCF2, NCKAP5L, NCOA3, NDEL1, NEAT1, NEDD4, NEU1, NFE2L1, NFIL3, NFKB2, NFKBIA, NIBAN2, NINJ1, NINL, NIPA1, NKX1-2, NLGN2, NME9, NOG, NOMO3, NPAS1, NPAS2, NPC1 (PMID 38568856)
- NPY1R, NR4A1, NR4A2, NR4A3, NRG1, NSUN7, NTN4, NTSR1, NUAK1, NUCB2, NUPR1, NYAP1, OAS1, OBSCN-AS1, OCLN, OGFR, OGT, OPTN, OR2A1-AS1, OSBPL2, OSER1-DT, OSMR, OTUD1, OTUD7A, OTUD7B, OVOL2, P2RX4, P4HA3, PACERR, PACS2, PAK6, PALLD, PAPPA, PAQR5, PARD3B, PARP6, PAX8, PAX8-AS1, PBXIP1, PC, PCBP3, PCDH1, PCDH19, PCDHA12, PCDHB13, PCDHB14, PCED1A, PCK2, PCSK1N, PCYT2, PDCD4-AS1, PDE4DIP, PDK4, PECAM1, PELI1, PER1, PERP, PGLS, PGM2L1, PHACTR4, PHF1, PHF21A, PIEZO1, CIMAP3, PIGV, PIH1D2, PIK3R3, PIM3, PINK1, PIP4P1, PIP5K1C, PJA2, PKD2, PLA2R1, PLAAT3, PLB1, PLCXD2, PLCXD3, PLD3, PLD5, PLEKHA7, PLEKHF1, PLK5, PLPP1, PLPP4, PLPPR3, PLSCR4, PLXDC2, PLXNA3, PMAIP1, PMEPA1, PNLIPRP3, PNPLA2, PNPLA3, PNPLA6, PNPLA7, PNPLA8, PNRC1, PNRC2, POLB, PPL, PPM1D, PPM1J, PPM1N, PPP1R10, PPP1R15A, PPP1R16B, PPP1R3F, PPP2R5B, PPT2, PRC1-AS1, PRDM1, PRMT2, PROX1, PRR15, PRR15L, PRRG2, PRRG4, PRSS16, PRSS35, PRSS8, PSAT1, PSCA, PSD4, PTBP3, PTGS2, PTMS, PTPN13, PTPRK, PTPRM, PTPRN2, PTPRS, PTX3, PXDN, RAB17, RAB26, RAB40C, RAB5B, RAB6B, RABEP2, RANBP9, RAPH1, RARB, RASAL1, RASIP1, RASSF1, RASSF5, RASSF8-AS1, RBM47, RCAN1 (PMID 38568856)
- RELB, REPS2, RERG, RFC1, RFNG, RGMA, RGS11, RGS16, RGS3, RHOB, RHOU, RHPN1, RICTOR, RILP, RING1, RIPK1, RNF103-CHMP3, RNF144B, RNF146, RNF19A, RNF213-AS1, RNF215, RNF24, ROCK1P1, RPL34P6, RPL4P6, RRAD, RRAGC, RRAS2, RSRP1, RTEL1-TNFRSF6B, RYBP, S100A1, S100A4, S100A6, S1PR1, S1PR3, SAA1, SAMD11, SAMD15, SAMD4A, SAMD8, SAP30L, SAT1, SC5D, SCGB3A2, SCN3B, SCNN1A, SDC4, SDCBP, SDCBP2-AS1, SEC14L1, SEC24A, SECISBP2L, SEL1L3, SELENOM, SEMA3C, SEMA6C, SERINC1, SERPINB13, SERPINB7, SERPINE2, SERPINI1, SESN2, SGK1, SGPP2, SH2D2A, SH3KBP1, SHBG, SHC3, SHISA4, SIGIRR, SIK2, SIPA1L2, SIRT4, SKIL, SLC16A4, SLC17A5, SLC1A4, SLC25A23, SLC25A29, SLC25A34, SLC25A48, SLC25A51, SLC26A11, SLC27A1, SLC29A2, SLC2A1, SLC2A6, SLC35F5, SLC38A10, SLC38A12, SLC38A2, SLC39A14, SLC49A3, SLC4A11, SLC4A2, SLC4A3, SLC50A1, SLC52A3, SLC5A3, SLC67A1-AS, SLC6A12, SLC6A6, SLC6A9, SLC7A11, SLC7A7, SLC7A8, SLC9A3-AS1, SLCO4A1, SLFN5, SMIM14, SMIM3, SMOC1, SMPD1, SNHG14, SNPH, SNX24, SOCS1, SOCS3, SOD2, SORT1, SOS2, SOWAHB, SOX7, SOX9, SP2-AS1, SPATA18, SPDYA, SPHK2, SPINT1, SPINT1-AS1, SPINT2, SPIRE1, SPON1, SPP1, SPSB1, SPTBN5, SPTSSB, SQSTM1, SSBP2, ST6GALNAC5, ST8SIA1, STARD10, STARD13, STARD4, STARD7-AS1, STAT3, STC2, STRA6 (PMID 38568856)
- STRN, STX3, STX5, SUCLA2, SUCLA2-AS1, SULF2, SWI5, SYBU, SYNE2, SYNGR2, SYT1, SYT11, SYT12, SYTL3, SYVN1, TACSTD2, TAFA3, TANC2, TANGO2, TAP1, TAPBP, TAPT1-AS1, TBC1D10A, TBC1D17, TBKBP1, TCP11L2, TCTA, TEAD1, TECPR2, TENM1, TENT5C, TES, TESK1, TET1, TEX2, TFE3, TFPI2, TG, TGFB1, THAP8, THNSL2, THOC6, THRB, TIGD5, TIMP3, TINCR, TJP3, TLCD5, TLE1, TLE4, TM7SF2, TMC6, TMEM120A, TMEM125, TMEM129, TMEM132A, TMEM150A, LDAF1, TMEM167B, TMEM171, TMEM184B, TMEM217, TMEM255B, TMEM260, TMEM39A, TMEM47, TMEM61, TMEM63B, TMEM80, TMEM87B, TMEM92, TMOD3, TMSB15B, TMTC1, TMUB2, TNC, TNFSF9, TNK1, CNOT12, TNNT1, TNXB, TOB1, TOB1-AS1, TOM1, TP53I3, TP53INP1, TP53INP2, TPBG, TPD52L1, TPRN, TRAFD1, TRIB3, TRIM29, TRIM41, TRIM47, TRIM52-AS1, TRIML2, TRNP1, TRPS1, TSC2, TSC22D3, TSC22D4, TSHZ2, TSLP, TSPAN1, TSPAN19, TSPYL2, TTC17, TTLL1, TXNDC11, TXNIP, TYMP, UBAP1, UBE2D3-AS1, UBE2H, UBL3, UBTD1, UCA1, UCN, UGDH, UIMC1, ULK1, UNC5B, UPF1, UPK3B, URGCP, VAC14-AS1, VASN, VASP, VAT1, VAV3, VEGFA, VEGFC, VLDLR, VPS9D1, VSTM2L, VWA5B2, VWCE, WAC, WARS1, WBP2, WDR26, WFDC21P, WFIKKN1, WFS1, WIPI1, WNT9A, XBP1, YBX2, YPEL3 (PMID 38568856)
- YPEL5, YTHDC1, ZBTB16, ZBTB17, ZBTB21, ZBTB22, ZBTB32, ZBTB38, ZBTB4, ZBTB43, ZBTB48, ZBTB7B, ZBTB7C, ZC3H12A, ZDHHC11, ZER1, ZFAND3, ZFHX2, ZFP36L1, ZFR, ZFX, ZFYVE1, ZMYND15, ZNF114, ZNF12, ZNF165, ZNF205, ZNF219, ZNF295-AS1, ZNF316, ZNF396, ZNF425, ZNF444, ZNF460, ZNF467, ZNF524, ZNF577, ZNF580, ZNF581, ZNF592, ZNF598, ZNF670-ZNF695, ZNF688, ZNF703, ZNF768, ZNF837, ZNNT1, ZSCAN12P1, ZSCAN29, ZSWIM4, ZSWIM5, ZSWIM8, ZSWIM9, ZXDB (PMID 38568856)
- DGAT2, FABP1, FASN, SCD, SREBF1 (PMID 38092172)
- DIS3L, LHX4 (PMID 32892578)
- GCLC, NFE2L2 (PMID 25263748)
- ABCB1 (PMID 15710169)
- CPT1A (PMID 28397872)
- ESR1 (PMID 20206645)
- RACK1 (PMID 28412309)

Dichlorodiphenyl Dichloroethylene results in increased expression of mRNA:
- AATF, ABCE1, ABCF2, ACTB, ACTBL2, ACTG1, ACTL6A, ADA, ADAT2, ADH5, ADNP2, ADORA2B, AGPAT5, AHSA1, AIMP2, AK2, AKAP1, AKAP12, AKT1, ALDH1B1, ALDH3A2, ALKBH2, ALOX5AP, ALYREF, ANKMY1, ANKRD18B, ANKRD36B, ANLN, ANP32A, ANP32B, ANP32E, APEX1, APOBEC3C, AREG, ARHGAP11A, ARHGAP11B, ARHGDIA, ARHGEF39, ARPC1A, ARRB2, ASB13, ASF1B, ASPM, ATAD2, ATAD5, ATF5, ATIC, ATP13A3, ATP2A1-AS1, ATP5MC1, ATR, ATRIP, AUNIP, AURKA, AURKB, AVEN, AXL, B4GALT2, BACC1, BAG2, BANF1, BCCIP, BCL3, BCL7A, BCO2, BEND3, BIRC5, BLM, BLMH, BOP1, BRD9, BRIX1, BUB1, BUB1B, BZW2, RLIG1, NOPCHAP1, C17orf58, CA12, CACYBP, CALM3, CAMKK1, CAPN15, CASP1, CASP8AP2, CAVIN2, CBX3, CCBE1, CCDC61, CCDC66, CCDC85B, CCNA2, CCNB1, CCNB2, CCNE2, CCNF, CCT2, CCT4, CCT5, CCT6A, CCT8, CDC20, CDC45, CDCA2, CDCA3, CDCA4, CDCA5, CDCA7, CDCA8, CDK1, CDK4, XTBD1, CDKN3, CDT1, CDV3, CEBPZ, CENPA, CENPB, CENPE, CENPF, CENPH, CENPM, CENPO, CENPP, CENPU, CENPV, CENPW, CEP152, CEP164, CERK, CERS5, CES1P1, CFAP58, CGAS, CHAF1B, CHCHD4, CHD7, CHEK2, CHML, CIAO2A, CINP, CIP2A, CKAP2L, CLEC2B, CLN6, CLNS1A, CMTM7, CNTLN, CNTRL, COA7 (PMID 38568856)
- COL27A1, COMMD2, COMMD4, COMTD1, COPRS, CPAP, CSE1L, CSF3, CSTF2T, CSTF3, CTDSPL, CTDSPL2, CTPS1, CTU2, CUL5, CYRIB, CYTOR, DARS1, DARS2, DBF4, DCAF4, DCK, DCPS, DCTPP1, DCUN1D5, DDX11, DDX12P, DDX18, DDX21, DDX39A, DDX55, DEPDC1B, DEPDC7, DHFR, DHODH, DHRS11, DHRS9, DHTKD1, DHX15, DHX57, DHX9, DIAPH3, DIS3L, DKK1, DLC1, DLEU2, DLGAP5, DLX1, DMC1, DNA2, DNAJC9, DND1P1, DNPH1, DNTTIP2, DOK7, DRAP1, DROSHA, DSCC1, DTYMK, DUS3L, DUSP2, DUSP4, DUT, E2F8, EARS2, EBLN2, EBNA1BP2, ECHDC3, EED, EEF1AKMT4, EEF2K, EEF2KMT, EFHD2, EIF1AX, EIF2B1, EIF4E, EIF4E2, EIF5A2, ELAVL1, ELF2, EMC2, EME1, EMG1, EMILIN3, EMP2, ENC1, ERCC6L, ERH, ERI1, ERVMER34-1, ESCO2, ESD, ETV1, EXO1, EXOG, EXOSC2, EXOSC7, EXOSC9, FABP5, FAH, FAM111A, FAM111B, TIMCC, FAM167A, FAM193A, FAM216A, RUMY2, SACK1D, FAM86B3P, FANCA, FARSA, FARSB, FASTKD1, FASTKD2, FAT2, FBL, FBXO45, FBXO5, FDXR, FEN1, FERMT1, FH, FHOD1, FIRRM, FJX1, FKBP4, FOSL1, FOXD1, FSTL1, FUBP1, GAR1, GART, GCFC2, GCNT4, GCSH, GEMIN4, GEMIN6, GGCT, GINS1, GINS2, GLO1, GLOD4, GMNN, GNB3, GNL2, GNL3, GNPDA1, GNPNAT1, GPAT3, GPATCH4 (PMID 38568856)
- GPD2, GPM6B, GPN3, GRAP2, GRWD1, GSDMD, GSTO1, GTF2H3, GTF3A, GTF3C3, GTPBP4, GTSE1, H1-1, H1-3, H1-4, H2AX, H2AZ1, H3-3B, H3C1, H3C3, H3C8, H4C3, HACD3, HAT1, HAUS5, HEATR1, HELLS, HJURP, HMGA2, HMGA2-AS1, HMGB1, HMGB1P5, HMGB1P6, HMGB2, HMGB3, HMGCS1, HMGN2, HMGN2P3, HMGXB4, HMMR, HNRNPA1, HNRNPA3, HNRNPAB, HNRNPD, HNRNPF, HNRNPM, HOXC8, HPRT1, HRCT1, HS6ST2, HSD17B8, HSP90AA1, HSP90AB1, HSPA4L, HSPA8, HSPA8P5, HSPB1, HSPD1, HSPE1, ID1, ID3, IER5L, IFI16, IFNGR2, IFRD2, IMP3, IMPDH2, IQCC, IQGAP3, IRS1, ISOC2, ITGA2B, KBTBD6, KDM4A-AS1, KHDRBS1, KIAA1143, KIF11, KIF14, KIF15, KIF18B, KIF20A, KIF20B, KIF22, KIF23, KIF2C, KIFC1, KNSTRN, KNTC1, KPNA2, L3HYPDH, LAD1, LAS1L, LBR, LDHB, LEF1, LETM2, LIG1, LIMK1, LIN9, LINC00467, LINC00641, LINC00926, LINC01730, LINC02166, LMNB1, LMNB2, LMO3, LSM11, LSM2, LTV1, LYRM7, LYSMD2, MACROH2A2, MAD2L1, MAGOHB, MAK16, MAMLD1, MAP3K20-AS1, MAP7D3, MAPKAPK3, MARCKS, MARCKSL1, MARS2, MAT2A, MCIDAS, MCM10, MCM2, MCM3, MCM4, MCM5, MCM6, MCM7, MCMBP, MCUB, MDN1, MECR, MED28, MEST, METTL1, METTL3, METTL8, MIR4435-2HG, MKI67, MLKL, MMD, MMS22L, MND1, MOB4, MPHOSPH10, MPRIP (PMID 38568856)
- MPRIP-AS1, MRE11, MRPL11, MRPL12, MRPL15, MRPL3, MRPL35, MRPL39, MRPS12, MRPS2, MRPS23, MRPS27, MRPS28, MRTO4, MSH2, MSH6, MT1E, MT1L, MTBP, MTERF3, MTHFD1, MXD3, MYBBP1A, MYBL2, MYC, MYL12A, MYL12B, MYO19, MYOSLID, NAA15, NAA25, NAF1, NAGA, NANOS1, NASP, NAT10, NCAPD2, NCAPD3, NCAPG, NCAPG2, NCAPH, NCAPH2, NCBP1, NUCLEOLIN, NCS1, NDC1, NDC80, NDUFAF4, NDUFS6, NEIL3, NEK3, NEK6, NGEF, NIP7, NIT2, NKRF, NLE1, NMU, NOC2L, NOC3L, NOL11, NOL8, NOLC1, NOP14, NOP16, NOP56, NPM1, NPM1P27, NPM3, NPR3, NR2C2AP, NRM, NSMCE4A, NT5DC2, NTMT1, NUAK2, NUDC, NUDCD1, NUDT16, NUDT19, NUDT21, NUDT5, NUDT8, NUF2, NUP107, NUP153, NUP155, NUP210L, NUP37, NUP85, NUP93, NXN, OPA1, ORC1, OSGEP, OTUB1, PA2G4, PAICS, PAK1, PAK1IP1, PARP2, PAXBP1, PCLAF, PCNA, PDE4B, PDK1, PDSS1, PES1, PFAS, PFDN6, PGAM5, PGM2, PHB1, PHB2, PIF1, PIGW, PIMREG, PINX1, PKMYT1, PLA2G12A, PLA2G4A, PLAU, PLD6, PLEK2, PLIN3, PLK1, PLK4, PLXNA2, PM20D2, PMM2, PMP22, PMPCA, PNN, PNPO, PNPT1, POC1A, POF1B, POLA1, POLD1, POLD2, POLD3, POLE3, POLR1B, POLR1C, POLR1E, POLR1G, POLR2D, POLR2J2, POLR3G, POLR3K (PMID 38568856)
- POP1, POP5, PPAT, PPIF, PPP1R14B, PPP3R1, PPRC1, PRIM1, PRKX, PRMT1, PRMT3, PRMT6, PRMT7, PRPF19, PRPF4, PRPS1, PRPS2, PRR11, PRR5L, PRR7, PSMB1, PSMG3, PSRC1, PTCD3, PTGES3, PTMA, PTPN22, PTTG1, PUM3, PUS7, PUSL1, PWP1, PWWP3A, PYCR3, PYGL, QSER1, QTRT2, R3HCC1, RAB36, RAB8A, RABEPK, RABGGTB, RAD18, RAD51, RAD51AP1, RAD54L, RAD9A, RANBP1, RARS1, RARS2, RBM12, RBM3, RCC2, RDH13, RDH16, RELL1, RFC5, RFT1, RFWD3, RGS2, RILPL1, RIMS2, RIN1, RIN2, RN7SL535P, RNF138, RNU5A-8P, RPA1, RPA2, RPF2, RPIA, RPL7L1, RPS26, RPS6KA4, RPSAP52, RPUSD4, RRM1, RRM2, RRP15, RRP1B, RRP7A, RRP7BP, RRP9, RRS1, RSL1D1, RUVBL1, RUVBL2, SAAL1, SAC3D1, SACS, SAE1, SAP30, SASS6, SEC23IP, SEH1L, SERBP1, SERPINH1, SERTAD4, SF3A3, SFXN4, SH3BP1, SH3RF1, SHCBP1, SHISAL1, SIMC1, SIVA1, SKA1, SKA2, SKA3, SKP2, SLBP, SLC16A14, SLC18A2, SLC19A1, SLC25A13, SLC25A15, SLC25A18, SLC29A1, SLC2A4RG, SLC35D4, SLC39A4, SLC43A3, SLFN13, SLIRP, SMAD4, SMARCC1, SMC2, SMC4, SMN1, SMS, SMTN, SNHG16, SNHG26, SNHG3, SNHG4, SNORA66, SNORA73B, SNORD83A, SNRNP40, SNRPB2, SNRPD1, SNRPE, SNRPF, SNX4, SNX5, SNX8, SORD, SPAG5, SPARC, AFG2B (PMID 38568856)
- SPC24, SPC25, SPDL1, SPOCD1, SPRYD3, SQOR, SRM, SRRM1, SRSF1, SRSF2, SRSF3, SRSF5, SRSF6, SRSF7, SSB, ST3GAL5, STARD7, STMN1, SUPT16H, SUV39H1, SWSAP1, SYNCRIP, TADA2A, TARDBP, TBC1D31, TBL3, TCERG1, TCF19, TCF7, TCOF1, TELO2, TERT, TFAM, TFAP4, TFB2M, TFCP2L1, TFPI, TGIF2, TGM2, THBD, THBS1, THOC3, THSD1, TIA1, TICRR, TIGD2, TIMM10, TIMM21, TIMM50, TIMM9, TIPIN, TK1, TLE6, TMEM106A, TMEM126B, TMEM181, TMEM185B, TMEM200B, TMEM201, TMEM218, TMEM223, TMEM70, TMEM98, TMPO, TMPO-AS1, TNS2, TOE1, TOMM20, TOMM22, TOMM34, TOMM40, TONSL, TOP1, TOP2A, TPM3, TPX2, TRA2B, TRABD2A, TRAF5, TRAIP, TRAPPC2L, TRIM14, TRIM59, TRIM6, TRIP13, TRMT10C, TRMT5, TRMT61A, TROAP, TRPC3, TSEN2, TSPAN18, TSR1, TTC27, TTF2, TTK, TUBA1B, TUBA1C, TUBA4A, TUBAP2, TUBB, TUBB4B, TUBB6, TUBGCP5, POLR1F, TWNK, TYMS, U2SURP, UBE2C, UBE2G2, UBE2I, UBE2T, UBR7, UCHL5, UCK2, UHRF1, UMPS, UNG, USP13, USP18, USP40, UTP14A, UTP20, UTP25, UTP4, UTP6, VDAC1, VEGFB, VIM, VIRMA, VPS9D1-AS1, VRK1, VRK2, WBP11, WDHD1, WDR3, DYNC2I2, WDR4, WDR43, WDR62, CFAP251, WDR76, NTAQ1, WLS, WRAP53, XDH, XIST, XRCC2, XRCC5, XYLB (PMID 38568856)
- YARS1, PTGR3, ZC3HAV1L, ZGRF1, ZNF367, ZNF462, ZNF480, ZNF614, ZSCAN20, ZWINT (PMID 38568856)
- CYBA, NCF1, NCF2, NCF4, NOX1, PTCH1 (PMID 25386960)
- ABCB11, CYP27A1, CYP7A1, CYP8B1, NR1H4 (PMID 28392238)
- BAX, BCL2, SOD1, TP53 (PMID 19545618)
- BRCA1, CCND1, PGR, TFF1 (PMID 20206645)
- CHRM1, CHRM3, CHRNA1 (PMID 38615785)
- CYP2B6, CYP3A4 (PMID 20686338)
- FASN, SCD (PMID 27203212)
- ABCB1 (PMID 15710169)
- AHR (PMID 25316167)
- AR (PMID 21310686)
- CYP19A1 (PMID 20924025)
- CYP1B1 (PMID 16040568)
- DGAT1 (PMID 39778647)
- ESR1 (PMID 21295777)
- NOS3 (PMID 28273962)

Dichlorodiphenyl Dichloroethylene results in increased activity of protein:
- ATF3, ATF6, BTG2, CLOCK, CREM, CTNNB1, DDIT3, FOS, FOXC1, FOXC2, FOXO3, FOXO4, MYC, NR3C1, NR4A1, NR4A2, PPARGC1A, PYCARD, REL, RUNX1, RUNX3, SMARCB1, STAT5B, TFAM, TP53, TSC22D3 (PMID 27589886)
- CASP3, CASP8, CASP9, PARP1 (PMID 19545618)
- AR (PMID 9073609)
- CREBBP (PMID 22609851)
- CYP19A1 (PMID 15070871)
- ESR1 (PMID 18801367)
- NR1I2 (PMID 25680588)
- NR1I3 (PMID 28927721)

Dichlorodiphenyl Dichloroethylene results in increased expression of protein:
- BAX, BCL2, NFKB1, PTGS2, SOD1, TNF (PMID 19545618)
- ABCG8, FASN, SCD, SREBF1 (PMID 27203212)
- CCND1, GLI1, MYC (PMID 25386960)
- CHRM1, CHRM3, CHRNA1 (PMID 38615785)
- APP (PMID 24473795)
- FOLH1 (PMID 25682698)
- PGR (PMID 16859517)

Dichlorodiphenyl Dichloroethylene results in decreased expression of protein:
- ACADM, ACADS (PMID 28397872)
- DIS3L, LHX4 (PMID 32892578)
- GCLC, NFE2L2 (PMID 25263748)
- HNRNPH1, KRT18 (PMID 26186133)
- RACK1 (PMID 28412309)

Dichlorodiphenyl Dichloroethylene results in decreased activity of protein:
- CEBPA, CEBPB, CREB1, STAT3 (PMID 27589886)
- CAT (PMID 25386960)
- CYP19A1 (PMID 17599374)
- PARK7 (PMID 36842454)
- SRD5A2 (PMID 17218080)

Dichlorodiphenyl Dichloroethylene binds to protein:
- ESR1, PGR (PMID 14579009)
- HBA1, HPGDS (PMID 32278787)
- AR (PMID 12676605)
- ESR2 (PMID 17713618)

Dichlorodiphenyl Dichloroethylene affects the activity of protein:
- CTNNB1, GSK3B (PMID 25386960)
- RYR1 (PMID 31127943)

Dichlorodiphenyl Dichloroethylene results in increased methylation of promoter:
- ABL1, DDT (PMID 35788154)

Dichlorodiphenyl Dichloroethylene results in increased methylation of gene:
- CCDC85A, CYP1A1 (PMID 30822522)

Dichlorodiphenyl Dichloroethylene analog results in increased activity of protein:
- ESR1, ESR2 (PMID 15064155)

Dichlorodiphenyl Dichloroethylene metabolite results in decreased activity of protein:
- ABCG2 (PMID 23169446)

Dichlorodiphenyl Dichloroethylene results in increased activity of protein mutant form:
- AR (PMID 18819937)

Dichlorodiphenyl Dichloroethylene results in increased cleavage of protein:
- BID (PMID 19545618)

Dichlorodiphenyl Dichloroethylene metabolite binds to protein:
- ESR1 (PMID 10492897)

Dichlorodiphenyl Dichloroethylene affects the expression of mRNA:
- KLK3 (PMID 25682698)

Dichlorodiphenyl Dichloroethylene results in increased phosphorylation of protein:
- NFKBIA (PMID 19545618)

Interactions in context:
- [Dichlorodiphenyldichloroethane co-treated with Dichlorodiphenyl Dichloroethylene co-treated with 2,2-(2-chlorophenyl-4'-chlorophenyl)-1,1-dichloroethene co-treated with Aldrin co-treated with Dieldrin] results in increased expression of ACVR1C mRNA (PMID 19422813)
- [Dichlorodiphenyldichloroethane co-treated with Dichlorodiphenyl Dichloroethylene co-treated with 2,2-(2-chlorophenyl-4'-chlorophenyl)-1,1-dichloroethene co-treated with Aldrin co-treated with Dieldrin] results in increased expression of ACVRL1 mRNA (PMID 19422813)
- AHR polymorphism affects the susceptibility to Dichlorodiphenyl Dichloroethylene (PMID 25084496)
- TNF protein affects the reaction [Dichlorodiphenyl Dichloroethylene results in increased expression of AHR mRNA] (PMID 25316167)
- [Dichlorodiphenyldichloroethane co-treated with Dichlorodiphenyl Dichloroethylene co-treated with 2,2-(2-chlorophenyl-4'-chlorophenyl)-1,1-dichloroethene co-treated with Aldrin co-treated with Dieldrin] results in increased expression of ALK mRNA (PMID 19422813)
- [Hexachlorocyclohexane co-treated with Aldrin co-treated with Dieldrin co-treated with Endrin co-treated with Dichlorodiphenyl Dichloroethylene co-treated with Dichlorodiphenyldichloroethane co-treated with DDT co-treated with Simvastatin] results in decreased expression of ALK mRNA (PMID 28263720)
- Dichlorodiphenyl Dichloroethylene inhibits the reaction [Aldosterone results in increased expression of ALPL mRNA] (PMID 29149346)
- APOE gene polymorphism results in increased susceptibility to Dichlorodiphenyl Dichloroethylene (PMID 24473795)
- [2,4,5,2',4',5'-hexachlorobiphenyl co-treated with Dichlorodiphenyl Dichloroethylene] inhibits the reaction [Dihydrotestosterone results in increased activity of AR protein modified form] (PMID 21729750)
- Dichlorodiphenyl Dichloroethylene affects the reaction [CGA protein results in increased expression of AR mRNA] (PMID 27391359)
- Dichlorodiphenyl Dichloroethylene affects the reaction [Dihydrotestosterone results in increased activity of AR protein modified form] (PMID 21729750)
- Dichlorodiphenyl Dichloroethylene analog inhibits the reaction [Metribolone results in increased activity of AR protein] (PMID 15084347)
- Dichlorodiphenyl Dichloroethylene binds to and results in decreased activity of AR protein (PMID 9705896)
- Dichlorodiphenyl Dichloroethylene binds to and results in increased activity of AR protein (PMID 10696776, 9705896)
- Dichlorodiphenyl Dichloroethylene inhibits the reaction [[6-fluorotestosterone co-treated with Norgestrel] binds to and results in increased activity of AR protein] (PMID 33049310)
- Dichlorodiphenyl Dichloroethylene inhibits the reaction [Dihydrotestosterone binds to and results in increased activity of AR protein] (PMID 11861974, 12676605, 16125883)
- Dichlorodiphenyl Dichloroethylene inhibits the reaction [Dihydrotestosterone binds to AR protein] (PMID 14579009)
- Dichlorodiphenyl Dichloroethylene inhibits the reaction [[Dihydrotestosterone co-treated with Estradiol] results in decreased expression of AR mRNA] (PMID 18275596)
- Dichlorodiphenyl Dichloroethylene inhibits the reaction [[Dihydrotestosterone co-treated with Estradiol] results in decreased expression of AR protein] (PMID 18275596)
- Dichlorodiphenyl Dichloroethylene inhibits the reaction [Dihydrotestosterone results in increased activity of AR protein] (PMID 11861974, 26022396, 28803809)
- Dichlorodiphenyl Dichloroethylene inhibits the reaction [Dihydrotestosterone results in increased expression of AR mRNA] (PMID 21291947, 21295777, 21310686)
- Dichlorodiphenyl Dichloroethylene inhibits the reaction [Metribolone affects the localization of AR protein] (PMID 25682698)
- Dichlorodiphenyl Dichloroethylene inhibits the reaction [Metribolone binds to and results in increased activity of AR protein] (PMID 15589981)
- Dichlorodiphenyl Dichloroethylene inhibits the reaction [Metribolone promotes the reaction [AR protein binds to KLK3 promoter]] (PMID 25682698)
- Dichlorodiphenyl Dichloroethylene inhibits the reaction [Metribolone results in increased activity of AR protein] (PMID 10053169, 18324785)
- Dichlorodiphenyl Dichloroethylene inhibits the reaction [Metribolone results in increased expression of AR protein] (PMID 25682698)
- [Dichlorodiphenyl Dichloroethylene results in increased activity of AR protein mutant form] promotes the reaction [AR protein mutant form binds to KLK3 enhancer] (PMID 18819937)
- [Dichlorodiphenyl Dichloroethylene results in increased activity of AR protein mutant form] which results in increased expression of KLK3 mRNA (PMID 18819937)
- [Dichlorodiphenyl Dichloroethylene results in increased activity of AR protein mutant form] which results in increased phosphorylation of MAPK1 protein (PMID 18819937)
- [Dichlorodiphenyl Dichloroethylene results in increased activity of AR protein mutant form] which results in increased phosphorylation of MAPK3 protein (PMID 18819937)
- [Dichlorodiphenyl Dichloroethylene results in increased activity of AR protein mutant form] which results in increased phosphorylation of VASP protein (PMID 18819937)
- Dihydrotestosterone inhibits the reaction [Dichlorodiphenyl Dichloroethylene analog results in increased activity of AR protein] (PMID 15064155)
- [Hexachlorocyclohexane co-treated with Aldrin co-treated with Dieldrin co-treated with Endrin co-treated with Dichlorodiphenyl Dichloroethylene co-treated with Dichlorodiphenyldichloroethane co-treated with DDT co-treated with Simvastatin] results in decreased expression of BHLHA15 mRNA (PMID 28263720)
- Fulvestrant inhibits the reaction [Dichlorodiphenyl Dichloroethylene results in increased expression of BRCA1 mRNA] (PMID 20206645)
- CTNNB1 affects the reaction [Dichlorodiphenyl Dichloroethylene results in increased expression of CCND1 protein] (PMID 25386960)
- Fulvestrant inhibits the reaction [Dichlorodiphenyl Dichloroethylene results in increased expression of CCND1 mRNA] (PMID 20206645)
- GLI1 affects the reaction [Dichlorodiphenyl Dichloroethylene results in increased expression of CCND1 protein] (PMID 25386960)
- Dichlorodiphenyl Dichloroethylene inhibits the reaction [endotoxin, Escherichia coli results in increased expression of CD86 protein] (PMID 28412309)
- Dichlorodiphenyl Dichloroethylene inhibits the reaction [Dihydrotestosterone results in decreased expression of CLU mRNA] (PMID 21291947)
- CTNNB1 affects the reaction [Dichlorodiphenyl Dichloroethylene results in increased expression of MYC protein] (PMID 25386960)
- Dichlorodiphenyl Dichloroethylene inhibits the reaction [endotoxin, Escherichia coli results in increased expression of CXCL8 protein] (PMID 28412309)
- [Dichlorodiphenyl Dichloroethylene co-treated with bisphenol A] results in decreased activity of CYP19A1 protein (PMID 17599374)
- [Dichlorodiphenyl Dichloroethylene co-treated with Chlordecone] results in increased activity of CYP19A1 protein (PMID 17599374)
- [Dichlorodiphenyl Dichloroethylene co-treated with FSHB protein] results in increased activity of CYP19A1 protein (PMID 15070871)
- [Dichlorodiphenyl Dichloroethylene co-treated with nonylphenol] results in increased activity of CYP19A1 protein (PMID 17599374)
- [Dichlorodiphenyl Dichloroethylene co-treated with o,p'-DDT] results in decreased activity of CYP19A1 protein (PMID 17599374)
- Dichlorodiphenyl Dichloroethylene results in increased expression of and results in increased activity of CYP19A1 protein (PMID 16077170)
- CYP2B6 gene SNP affects the reaction [DDT results in increased abundance of Dichlorodiphenyl Dichloroethylene] (PMID 27839851)
- [CYP2B6 gene SNP affects the susceptibility to DDT] which affects the abundance of Dichlorodiphenyl Dichloroethylene (PMID 27839851)
- [Oleic Acid co-treated with Dichlorodiphenyl Dichloroethylene] results in decreased expression of DGAT2 mRNA (PMID 38092172)
- [Environmental Pollutants results in increased abundance of Dichlorodiphenyl Dichloroethylene] which results in increased methylation of DIO3 promoter (PMID 31272017)
- [Hexachlorocyclohexane co-treated with Aldrin co-treated with Dieldrin co-treated with Endrin co-treated with Dichlorodiphenyl Dichloroethylene co-treated with Dichlorodiphenyldichloroethane co-treated with DDT co-treated with Simvastatin] results in increased expression of EPHA3 mRNA (PMID 28263720)
- [Hexachlorocyclohexane co-treated with Aldrin co-treated with Dieldrin co-treated with Endrin co-treated with Dichlorodiphenyl Dichloroethylene co-treated with Dichlorodiphenyldichloroethane co-treated with DDT co-treated with Simvastatin] results in increased expression of EPHA8 mRNA (PMID 28263720)
- [Dichlorodiphenyldichloroethane co-treated with Dichlorodiphenyl Dichloroethylene co-treated with 2,2-(2-chlorophenyl-4'-chlorophenyl)-1,1-dichloroethene co-treated with Aldrin co-treated with Dieldrin] results in increased expression of ERBB3 mRNA (PMID 19422813)
